Relations of Homo sapiens 5-S-glutathionyl-L-DOPA in Recon X, through Pathway Commons
Pathway Commons derived these pairs by rule from the database's reactions. Any PMIDs belong to those reactions, and may not test the pair.

5-S-glutathionyl-L-DOPA is produced from L-dopaquinone [PMID 10903891]; glutathionate(1-) [PMID 10903891].
5-S-glutathionyl-L-DOPA is used to produce L-dopaquinone [PMID 10903891]; glutathionate(1-) [PMID 10903891].